Stocco dos Santos X-linked mental retardation syndrome
KEGG disease H01916
Category: Congenital malformation

Stocco dos Santos X-linked mental retardation syndrome is characterized by severe intellectual disability with hyperactivity and seizures. Clinical features include congenital bilateral hip luxation, short stature, and kyphosis. Mutations in the SHROOM4 gene, implicated in neural development, cause this disease.

Genes:
* SHROOM4 (shroom family member 4)

Parent group:
* X-linked syndromic intellectual developmental disorder

Classification:
* Human diseases in ICD-11 classification > 20 Developmental anomalies > LD90  Conditions with disorders of intellectual development as a relevant clinical feature

Cross-references:
* ICD-11: LD90.Y
* MeSH: C537495
* OMIM: 300434

References:
* Stocco dos Santos RC et al. Stocco dos Santos X-linked mental retardation syndrome: clinical elucidation and localization to Xp11.3-Xq21.3. Am J Med Genet A 118A:255-9 (2003) doi:10.1002/ajmg.a.20021
* Hagens O et al. Disruptions of the novel KIAA1202 gene are associated with X-linked mental retardation. Hum Genet 118:578-90 (2006) doi:10.1007/s00439-005-0072-2
* Yoder M and Hildebrand JD. Shroom4 (Kiaa1202) is an actin-associated protein implicated in cytoskeletal organization. Cell Motil Cytoskeleton 64:49-63 (2007) doi:10.1002/cm.20167
